# Staphyloferrin B
KEGG compound C22075

Properties:
Formula: C16H24N4O11
Exact mass: 448.1442
Mol weight: 448.38

Reactions:
ATP + 2-[(L-Alanin-3-ylcarbamoyl)methyl]-3-(2-aminoethylcarbamoyl)-2-hydroxypropanoate + 2-Oxoglutarate <=> AMP + Diphosphate + Staphyloferrin B (R12312, EC 6.3.2.56)

Pathways:
Biosynthesis of various siderophores (map00975)
Metabolic pathways (map01100)
Biosynthesis of secondary metabolites (map01110)

Modules:
Staphyloferrin B biosynthesis, L-serine => staphyloferrin B (M00875)

Classification:
Secondary metabolites in pathway maps [br08011.html] > Biosynthetic pathways and modules of secondary metabolites

Cross-references:
PubChem: 384585134
PDB-CCD: SE8[PDBj]
